Organism: Homo sapiens

Steps:

(1) Defective PMM2 does not isomerise Man6P to Man1P
Failed reaction: it does not take place, and no products form. Normal inputs: Man6P
Compartment: cytosol
Defective catalyst: PMM2 mutants, lacking its normal phosphomannomutase activity (EC 5.4.2.8)
Phosphomannomutase 2 (PMM2) catalyses the isomerisation of mannose 6-phosphate (Man6P) to mannose 1-phosphate (Man1P) in the cytosol of cells. Man1P is a precursor in the synthesis of GDP-mannose and dolichol-phosphate-mannose, required for critical mannosyl transfer reactions in the N-glycosylation of proteins. Mutations in the PMM2 gene are one of the causes of Jaeken syndrome, a congenital disorder of glycosylation type 1a (PMM2-CDG, previously CDG-1a) (Matthijs et al. 1997). PMM2-CDG was first described in Belgian identical twin sisters, characterised by psychomotor retardation and multiple serum glycoprotein abnormalities. Serum and CSF transferrin were found to be deficient in sialic acid (Jaeken et al. 1984). The most common mutations with no detectable activity and causing a severe phenotype are R141H, D65Y, D188G, G117R and T237R (Matthijs et al. 1997, Matthijs et al. 1998, Kjaergaard et al. 1999, Vuillaumier-Barrot et al. 2000). The R141H mutation is never observed in the homozygous state. Mutations with residual activity producing a milder, less severe phenotype include F119L, C241S, C9Y, L32R and T226S (not annotated here; Vuillaumier-Barrot et al. 2000, Grunewald et al. 2001).
Where:
  Man6P = D-mannopyranose 6-phosphate(2-)
  PMM2 mutants = any of PMM2 D188G, PMM2 D65Y, PMM2 G117R, PMM2 R141H, PMM2 T237R
Evidence (PubMed): 10602363, 10922383, 6543331, 9140401, 11156536, 9497260

Participating genes (1): PMM2

Name of the pathway: Defective PMM2 causes CDG-1a
Reactome R-HSA-4043911

Part of: Diseases associated with glycosylation precursor biosynthesis

Phosphomannomutase 2 (PMM2) normally catalyses the isomerisation of mannose 6-phosphate (Man6P) to mannose 1-phosphate (Man1P) in the cytosol of cells. Man1P is a precursor in the synthesis of GDP-mannose and dolichol-phosphate-mannose, required for critical mannosyl transfer reactions in the N-glycosylation of proteins. Mutations in the PMM2 gene are one of the causes of Jaeken syndrome, a congenital disorder of glycosylation type 1a (PMM2-CDG, previously CDG-1a) (Matthijs et al. 1997). PMM2-CDG was first described in Belgian identical twin sisters, characterized by psychomotor retardation and multiple serum glycoprotein abnormalities. Serum and CSF transferrin were found to be deficient in sialic acid (Jaeken et al. 1984). PMM2-CDG is the most common CDG disease subtype.
Evidence (PubMed): 6543331, 9140401